Pathway analysis derived by comparison of the relative abundance of metabolites from sera derived from patients with locoregional CRC and liver-only metastases, as determined by GC-MS
Serum metabolomic profile as a means to distinguish stage of colorectal cancer. Farshad Farshidfar, et al. Genome Med. 2012;4(5):42-42. PMC3506908, F4

Pathway analysis derived by comparison of the relative abundance of metabolites from sera derived from patients with locoregional CRC and liver-only metastases, as determined by GC-MS. More centrally located molecules in the illustrated networks have a greater probability of participating in the biological processes involved in metastasis, but also represent hubs of diverse known biological functions. (a) The first network highlights the contribution of mediators of proliferation, apoptosis and energy consumption, as well as a prominent role of inflammatory mediators. As indicated, some of the molecules putatively involved are known for their contribution to the pathogenesis of metastasis in colorectal cancer. (b) The second network demonstrates that inflammatory processes are highly involved in the metastatic process.

Possible Homo sapiens genes, matched automatically to the figure's text: CP, MAPK15, CAMK2N1, MAPK4, TREH, AEBP1, KSR2, EDAR, ZNF675, IL17RD, TFF2, PMP2, CAMK1D, MBL3P, CD276, CLEC10A, RAB32, BPI, SPOCK1, NRTN, HAS1, G0S2, ODC1, ITLN1, CXCL16, AVP, IL17B
